Organism: Rhizobium leguminosarum bv. viciae 3841
Source: RegPrecise 3
Regulator type: RNA regulatory element
Size: 8 genes in 3 operons
Method: comparative genomics reconstruction; positions are relative to the first gene's start codon

Regulated operons:
Operon ykoF-thiX-thiZ-thiY
  Element: GCAAATAACAGGGGA... at -103 (score 57.8)
  ykoF (RL4399): Additional substrate-binding component of thiamin-regulated ECF transporter for HydroxyMethylPyrimidine
  thiX (RL4400): Hydroxymethylpyrimidine ABC transporter, transmembrane component
  thiZ (RL4401): Hydroxymethylpyrimidine ABC transporter, ATPase component
  thiY (RL4402): Hydroxymethylpyrimidine ABC transporter, substrate-binding component
Operon thiC
  Element: TTGCATTCACCAGGG... at -187 (score 63.3)
  thiC (pRL100148): Thiamin biosynthesis protein ThiC
Operon thiM-thiE-thiD
  Element: CGATGAGAGACAGGG... at -148 (score 56.2)
  thiM (pRL110443): Hydroxyethylthiazole kinase (EC 2.7.1.50)
  thiE (pRL110442): Thiamin-phosphate pyrophosphorylase (EC 2.5.1.3)
  thiD (pRL110441): Phosphomethylpyrimidine kinase (EC 2.7.4.7)

Regulon: TPP regulon
Biological process: Thiamine biosynthesis
Effector: Thiamine pyrophosphate
Regulator family: RF00059
Regulog: TPP - Rhizobiales
